Organism: Homo sapiens

Receptors in cell-cell communication lists:
1. ITGA4 (Integrin alpha-4): listed by CellTalkDB, Cellinker (via LIANA), ConnectomeDB2025, EMBRACE (via LIANA), LIANA consensus, LRdb, OmniPath ligrecextra, Ramilowski 2015, connectomeDB2020, iTALK; plasma membrane ligand; literature supported; PMID 17274987
2. ITGB1 (Integrin beta-1): listed by CellTalkDB, Cellinker (via LIANA), ConnectomeDB2025, EMBRACE (via LIANA), LIANA consensus, LRdb, OmniPath ligrecextra, Ramilowski 2015, connectomeDB2020, iTALK; plasma membrane ligand; literature supported; PMID 17274987
3. TLR6 (Toll-like receptor 6): listed by CellTalkDB, Cellinker (via LIANA), LIANA consensus, LRdb, OmniPath ligrecextra; PMID 32196115, 23350913
4. ITGB2 (Integrin beta-2): listed by CellTalkDB, LIANA consensus, LRdb, OmniPath ligrecextra; PMID 32196115, 16189514, 11745332
5. RIPK1 (Receptor-interacting serine/threonine-protein kinase 1): listed by CellTalkDB, LIANA consensus, LRdb, OmniPath ligrecextra; PMID 32196115
6. TLR4 (Toll-like receptor 4): listed by CellTalkDB, LIANA consensus, LRdb, OmniPath ligrecextra; stimulation; PMID 32196115, 11745332, 17535871, 12196527
7. ITGA4+ITGB1: listed by Baccin 2019 (via LIANA), ICELLNET v2; Cell adhesion; PMID 17274987
8. PLXND1 (Plexin-D1): listed by Cellinker (via LIANA), NicheNet v2
9. TLR1 (Toll-like receptor 1): listed by CellTalkDB, LIANA consensus; PMID 15714590
10. TLR9 (Toll-like receptor 9): listed by CellTalkDB, LIANA consensus; PMID 21078886

Ligand: CD14
Protein name: Monocyte differentiation antigen CD14